Lipoate metabolism in Homo sapiens
Subsystem of Swainston2016 - Reconstruction of human metabolic network (Recon 2.2) (BioModels MODEL1603150001), a genome-scale metabolic model of Homo sapiens. It holds 2 reactions.

1. RE2459, EC 3.1.1.13
   H2O + lipoyllysine ⇌ L-lysinium(1+) + Lipoate  (cytoplasm)
   Evidence: PMID 2502979

2. RE1944, EC 2.7.7.63, 6.3.1.20
   ATP(4-) + Lipoate + H+ ⇌ diphosphate(3-) + lipoyl-AMP(1-)  (cytoplasm)
   Evidence: PMID 10103005